MNXR176590: RXN-13092.c

Reaction: H(+) (MNXM1) + 2,5-dicarboxyfuran (MNXM34581) + H2O2 (MNXM732620) = O2 (MNXM735438) + 2-carboxy-5-formylfuran (MNXM97412) + H2O (WATER)
Mass and charge balanced.
Compounds:
- H(+) (MNXM1; mnx:PROTON), H, charge 1, SMILES [H+]
- 2,5-dicarboxyfuran (MNXM34581; chebi:83389), C6H2O5, charge -2, SMILES O=C([O-])C1=CC=C(C(=O)[O-])O1
- H2O2 (MNXM732620; chebi:16240), H2O2, charge 0, SMILES [H]OO[H]
- O2 (MNXM735438; chebi:15379), O2, charge 0, SMILES O=O
- 2-carboxy-5-formylfuran (MNXM97412; chebi:83387), C6H3O4, charge -1, SMILES O=CC1=CC=C(C(=O)[O-])O1
- H2O (WATER; mnx:WATER), H2O, charge 0, SMILES [H]O[H]

The same reaction in each source database:
- ModelSEED rxn23377 (RXN-13092.c): H2O + O2 + 5-formyl-2-furoate = H2O2 + H+ + 2,5-furan dicarboxylate
